Organism: Homo sapiens

Complexes listed under this subunit:
1. [this subunit] x2 [PDB; PDB:8ih4]

Subunit: BTN2A2